Organism: Homo sapiens
Location: Membrane; Multi-pass membrane protein
General function: Involved in neurotransmitter:sodium symporter activity
Specific function: Terminates the action of glycine by its high affinity sodium-dependent reuptake into presynaptic terminals. May be responsible for the termination of neurotransmission at strychnine-sensitive glycinergic synapses.
Domains: SNF (PF00209)

Associated metabolites:
Sodium; Glycine (PMID 16884688)

Gene Ontology:
Biological process: synaptic transmission
Cellular component: plasma membrane; integral to membrane
Component: cell part; membrane; membrane part; intrinsic to membrane; integral to membrane; integral to plasma membrane
Function: neurotransmitter:sodium symporter activity; neurotransmitter transporter activity; transmembrane transporter activity; transporter activity
Molecular function: neurotransmitter:sodium symporter activity; glycine:sodium symporter activity
Process: neurotransmitter transport; transport; establishment of localization

References:
PMID 15489334, PMID 16959974, PMID 16554811, PMID 9845349, PMID 10381548, PMID 10606742, PMID 16751771

Protein: Sodium- and chloride-dependent glycine transporter 2 (gene SLC6A5, UniProt Q9Y345, HMDBP03205, locus 11p15.1); also called GlyT-2, GlyT2, Solute carrier family 6 member 5